Transcription factor: DR1 (down-regulator of transcription 1)
Species: Homo sapiens
Database: CollecTRI
Content: signed transcription factor to target gene interactions collected from curated and text-mined resources

Activated targets (2):
- NR1I2 (nuclear receptor subfamily 1 group I member 2): TRRUST; PMID 18305375
- PTGS2 (prostaglandin-endoperoxide synthase 2): TRRUST; PMID 11840453

Repressed targets (1):
- TBP (TATA-box binding protein): TRRUST; PMID 16858867, 8670811

Targets with no sign in the literature, counted as activated by default (1):
- NR2C2 (nuclear receptor subfamily 2 group C member 2): TRRUST; PMID 21126370
